# (1->4)-alpha-D-galacturonan lyase
KEGG reaction R08694
Also called: poly(1,4-alpha-D-galacturonate)lyase

Equation:
Pectate <=> Oligosaccharide with 4-deoxy-alpha-D-gluc-4-enuronosyl group + Pectate

Compounds:
  Pectate (C00470, C12H18O13(C6H8O6)n-2)
  Oligosaccharide with 4-deoxy-alpha-D-gluc-4-enuronosyl group (C04810, C6H7O6(C6H8O6)n)

Substrate-product pairs:
  Pectate / Pectate (RC00049)
  Pectate / Oligosaccharide with 4-deoxy-alpha-D-gluc-4-enuronosyl group (RC00705)

Enzymes:
  4.2.99.4 Transferred to (EC 4.2.2.2)
